# TINF2 mutation
KEGG variant 26277v1, Homo sapiens
Type: Loss of function
Gene: TINF2  TERF1 interacting nuclear factor 2

## Variations
mutations; OmimVar: 604319

## Networks
Telomere length regulation (nt06510)

## Diseases
Dyskeratosis congenita (H00507)

## References
Savage SA et al. TINF2, a component of the shelterin telomere protection complex, is mutated in dyskeratosis congenita. Am J Hum Genet 82:501-9 (2008) PMID:18252230
